Pathway figure: Spotlight on NLRP3 Inflammasome: Role in Pathogenesis and Therapies of Atherosclerosis
Paper: Spotlight on NLRP3 Inflammasome: Role in Pathogenesis and Therapies of Atherosclerosis. Chunteng Jiang, et al. J Inflamm Res. 2021;14:7143-7172. PMC8711145, F6
Text mining of the figure suggests these Homo sapiens genes: MYD88, TLR2, TLR4, NLRP3, NEK7, RIPK1, FADD, IL1B

Caption: Mechanism of activation for alternative NLRP3 inflammasome pathway. The alternative NLRP3 inflammasome pathway is triggered by TLR2/TLR4. LPS binds to TLR2/TLR4, which results in up-regulation of pro-1β, pro-18, and NLRP3 via the NF-κB signaling pathway. However, this type of NLRP3 inflammasome activation is mediated by the TRIF-RIPK1-FADD-caspase-8 axis, whereas K+ efflux, ASC speck formation and pyroptosis are not required in this pathway.
